Reaction: [eIF5A protein]-deoxyhypusine + AH2 + O2 = [eIF5A protein]-hypusine + A + H2O
Not balanced or not checked.
Compounds:
- [eIF5A protein]-deoxyhypusine (MNXM1089931; rheaG:10144)
- AH2 (MNXM1105763; chebi:17499), H4*, charge 0, SMILES [H][*]([H])([H])[H]
- O2 (MNXM735438; chebi:15379), O2, charge 0, SMILES O=O
- [eIF5A protein]-hypusine (MNXM1090484; rheaG:12592)
- A (MNXM35; chebi:13193), H4*, charge 0, SMILES [H][*]([H])([H])[H]
- H2O (WATER; mnx:WATER), H2O, charge 0, SMILES [H]O[H]

The same reaction in each source database:
- Rhea: [eIF5A protein]-deoxyhypusine + AH2 + O2 = [eIF5A protein]-hypusine + A + H2O

Names: deoxyhypusine monooxygenase
EC numbers: 1.14.99.29 (deoxyhypusine monooxygenase)
Source identifiers: Rhea 14101
MetaNetX MNXR165646
